fludioxonil
Xenopus laevis, Comparative Toxicogenomics Database, MeSH C108339

Interactions in context:
- fludioxonil inhibits the reaction [[6-fluorotestosterone co-treated with Norgestrel] binds to and results in increased activity of AR.L protein] (PMID 33049310)
- fludioxonil binds to and results in increased activity of ESR1.L protein (PMID 33049310)
- fludioxonil binds to and results in increased activity of ESR2.L protein (PMID 33049310)
- fludioxonil binds to and results in increased activity of THRA.L protein (PMID 33049310)
